DLG4-GRIK2 complex
Homo sapiens, CORUM

The organization and electrophysiological properties of synaptic kainate receptors are modified by association with members of the SAP90/PSD-95 family and native GluR6/KA2 receptors associated with SAP proteins exhibit slow desensitization properties (PMID: 9808460).

Synonyms: GLUR6-SAP90 complex
Functions: glutamate-gated receptor activity; kainate selective glutamate receptor activity; glutamate receptor binding
Drugs: Topiramate reduces membrane depolarization by AMPA/Kainate receptors. The efficacy of topiramate in migraine is likely due to inhibitory effects on the AMPA and kainate subtypes of glutamate receptors and, to a lesser extent, voltage-gated calcium channels (PMID: 32119417). Topiramate was also found to alter the gut microbiome to aid in its anti-seizure effect (PMID: 37942078).
Cell line: HEK293 cells
Purification: coimmunoprecipitation; far western blotting
Reference: PMID 9808460

Subunits (2):
- DLG4 (discs large MAGUK scaffold protein 4): Disks large homolog 4
- GRIK2 (glutamate ionotropic receptor kainate type subunit 2): Glutamate receptor ionotropic, kainate 2
